Reaction: ATP + N-Acetyl-D-glucosamine <-> ADP + N-Acetyl-D-glucosamine 6-phosphate (SABIO-RK)

Aeropyrum pernix: glucokinase (EC 2.7.1.2), glk (Q9YA47). Source: The First Archael ATP-Dependent Glucokinase, from the Hyperthermophilic Crenarchaeon Aeropyrum pernix, Represents a Monomeric, Extremely Thermophilic ROK Glucokinase with Broad Hexose Specificity (PMID 12374829).
  - ATP + N-Acetyl-D-glucosamine => ADP + N-Acetyl-D-glucosamine 6-phosphate; rate law Michaelis-Menten; pH 6.2, 90 °C; concentration(N-Acetyl-D-glucosamine) 0.005 M, kcat 1 s^-1, concentration(ATP) 0.002 M, concentration(unknown compound) 0.002 mg/ml, Vmax 3.333e-05 katal g^-1
Bacteroides fragilis: hexokinase (EC 2.7.1.1), Q64YW5. Source: Characterization of the RokA and HexA broad-substrate-specificity hexokinases from Bacteroides fragilis and their role in hexose and N-acetylglucosamine utilization (PMID 15659667).
  - N-Acetyl-D-glucosamine + ATP => N-Acetyl-D-glucosamine 6-phosphate + ADP; pH 7; Km(N-Acetyl-D-glucosamine) 0.00085 M, Vmax 0.0006167 mol s^-1 g^-1, concentration(ATP) 0.0005 M
Candida albicans: N-acetylglucosamine kinase (EC 2.7.1.59), HXK1 (Q59RW5). Source: Identification and characterization of the genes for N-acetylglucosamine kinase and N-acetylglucosamine-phosphate deacetylase in the pathogenic fungus Candida albicans (PMID 11298769).
  - ATP + N-Acetyl-D-glucosamine => N-Acetyl-D-glucosamine 6-phosphate + ADP; recombinant; pH 7.5, 37 °C; concentration(unknown compound) 0.1 mg/ml, Km(N-Acetyl-D-glucosamine) 0.0003755 M, concentration(N-Acetyl-D-glucosamine) 0 to 0.001 M, concentration(ATP) 0.001 M, kcat 107.8 s^-1
Escherichia coli: N-acetylglucosamine kinase (EC 2.7.1.59), nagK (P75959). Source: The N-acetyl-D-glucosamine kinase of Escherichia coli and its role in murein recycling (PMID 15489439).
  - N-Acetyl-D-glucosamine + ATP => N-Acetyl-D-glucosamine 6-phosphate + ADP; rate law Michaelis-Menten; recombinant; pH 7.5, 37 °C; Km(N-Acetyl-D-glucosamine) 0.000342 M, concentration(ATP) 0.004 M, concentration(unknown compound) 1.4e-08 M, Vmax 0.001967 mol s^-1 g^-1
  - N-Acetyl-D-glucosamine + ATP => N-Acetyl-D-glucosamine 6-phosphate + ADP; rate law Michaelis-Menten; recombinant; pH 7.5, 37 °C; concentration(unknown compound) 1.4e-08 M, Km(ATP) 0.000896 M, concentration(N-Acetyl-D-glucosamine) 0.001 M, Vmax 0.0018 mol s^-1 g^-1
  - N-Acetyl-D-glucosamine + ATP => ADP + N-Acetyl-D-glucosamine 6-phosphate; rate law Product inhibition; recombinant; pH 7.5, 37 °C; concentration(ATP) 0.004 M, concentration(unknown compound) 1.4e-08 M, Ki(ADP) 0.0014 M, concentration(N-Acetyl-D-glucosamine) 0.001 M
Homo sapiens: N-acetylglucosamine kinase (EC 2.7.1.59), NAGK (Q9UJ70). Source: Identification and characterization of the genes for N-acetylglucosamine kinase and N-acetylglucosamine-phosphate deacetylase in the pathogenic fungus Candida albicans (PMID 11298769).
  - ATP + N-Acetyl-D-glucosamine => ADP + N-Acetyl-D-glucosamine 6-phosphate; recombinant; pH 7.5, 37 °C; Km(N-Acetyl-D-glucosamine) 0.000445 M, concentration(N-Acetyl-D-glucosamine) 0 to 0.001 M, kcat 116.8 s^-1, concentration(ATP) 0.001 M, concentration(unknown compound) 0.1 mg/ml
Mus musculus: N-acetylglucosamine kinase (EC 2.7.1.59), Nagk (Q9QZ08). Source: Molecular cloning and characterization of murine and human N-acetylglucosamine kinase (PMID 10824116).
  - ATP + N-Acetyl-D-glucosamine => N-Acetyl-D-glucosamine 6-phosphate + ADP; tissue testis; rate law Michaelis-Menten; recombinant; pH 7.5, 37 °C; concentration(N-Acetyl-D-glucosamine 6-phosphate) 0.005 M, Vmax 0.0004167 katal g^-1, concentration(ATP) 0.01 M, Km(N-Acetyl-D-glucosamine 6-phosphate) 0.0002 M
  - ATP + N-Acetyl-D-glucosamine => N-Acetyl-D-glucosamine 6-phosphate + ADP; tissue testis; rate law Michaelis-Menten; recombinant; pH 7.5, 37 °C; concentration(ATP) 0.01 M, Vmax 0.0004167 katal g^-1, Km(ATP) 0.0005 M, concentration(N-Acetyl-D-glucosamine) 0.005 M
Oryctolagus cuniculus: hexokinase (EC 2.7.1.1). Source: Rabbit red blood cell hexokinase. Purification and properties (PMID 7354051).
  - N-Acetyl-D-glucosamine + ATP => N-Acetyl-D-glucosamine 6-phosphate + ADP; tissue erythrocyte; rate law Michaelis-Menten; pH 8.1, 37 °C; concentration(ATP) 0.005 M, Km(N-Acetyl-D-glucosamine) 0.0416 M
Rattus norvegicus: N-acetylglucosamine kinase (EC 2.7.1.59), Nagk (P81799). Source: Purification and characterization of N-acetylglucosamine kinase from rat liver--comparison with UDP-N-acetylglucosamine 2-epimerase/N-acetylmannosamine kinase (PMID 9523722).
  - ATP + N-Acetyl-D-glucosamine => ADP + N-Acetyl-D-glucosamine 6-phosphate; tissue liver; recombinant; pH 7.5, 37 °C; concentration(ATP) 0.02 M, Km(N-Acetyl-D-glucosamine) 5e-05 M, specific enz. activity 2.333e-07 mol s^-1 g^-1, concentration(N-Acetyl-D-glucosamine) 0.005 M
Shewanella sp.: N-acetylglucosamine kinase (EC 2.7.1.59), agaK (A0KYQ6). Source: N-acetylgalactosamine utilization pathway and regulon in proteobacteria: genomic reconstruction and experimental characterization in Shewanella (PMID 22711537).
  - ATP + N-Acetyl-D-glucosamine => N-Acetyl-D-glucosamine 6-phosphate + ADP; rate law Michaelis-Menten; recombinant; pH 7.5, 30 °C; kcat/Km(N-Acetyl-D-glucosamine) 1.9e+05 ± 2e+04 M^-1 s^-1, concentration(ATP) 0.001 M, Km(N-Acetyl-D-glucosamine) 0.0372 ± 0.0026 M, kcat 7.1 ± 0.2 s^-1, concentration(unknown compound) 0.0025 mg/ml, concentration(N-Acetyl-D-glucosamine) 0.004 to 0.064 M
Streptococcus pyogenes: N-acetylglucosamine kinase (EC 2.7.1.59).
  - ATP + N-Acetyl-D-glucosamine => N-Acetyl-D-glucosamine 6-phosphate + ADP; rate law Michaelis-Menten; pH 7.4, 30 °C; concentration(N-Acetyl-D-glucosamine) 0 to 0.0015 M, Vmax 0.004167 mol s^-1 g^-1, Km(N-Acetyl-D-glucosamine) 0.00077 M
  - ATP + N-Acetyl-D-glucosamine => ADP + N-Acetyl-D-glucosamine 6-phosphate; rate law Competitive inhibition; pH 7.4, 30 °C; Ki(D-Glucose) 0.0018 M, concentration(N-Acetyl-D-glucosamine) 0.125 to 10 M, concentration(D-Glucose) 0.75 M
Sulfolobus tokodaii: hexokinase (EC 2.7.1.1), ST2354 (Q96Y14). Source: Identification and characterization of an ATP-dependent hexokinase with broad substrate specificity from the hyperthermophilic archaeon Sulfolobus tokodaii (PMID 16484213).
  - N-Acetyl-D-glucosamine + ATP => N-Acetyl-D-glucosamine 6-phosphate + ADP; rate law Michaelis-Menten; recombinant; pH 7.5, 50 °C; concentration(N-Acetyl-D-glucosamine) 0.0001 to 0.003 M, concentration(ATP) 0.002 M, kcat/Km(N-Acetyl-D-glucosamine) 1e+05 M^-1 s^-1, Km(N-Acetyl-D-glucosamine) 0.00032 ± 6e-06 M, Vmax 0.001 ± 5e-06 mol s^-1 g^-1